Reaction: alpha-2-Deoxyglucose 1-phosphate (MNXM164509) = 2-deoxy-D-glucose 6-phosphate (MNXM730536)
Not balanced or not checked.
Compounds:
- alpha-2-Deoxyglucose 1-phosphate (MNXM164509; sabiorkM:23038)
- 2-deoxy-D-glucose 6-phosphate (MNXM730536; chebi:16043), C6H13O8P, charge 0, SMILES O=CC[C@@H](O)[C@H](O)[C@H](O)COP(=O)(O)O

The same reaction in each source database:
- SABIO-RK: 2-Deoxyglucose 6-phosphate = alpha-2-Deoxyglucose 1-phosphate

Names: phosphoglucomutase (alpha-D-glucose-1,6-bisphosphate-dependent)
EC numbers: 5.4.2.2 (phosphoglucomutase (alpha-D-glucose-1,6-bisphosphate-dependent))
Source identifiers: SABIO-RK 10535
MetaNetX MNXR129809
